SynGO synapse annotation of Igsf9b
Organism: Rattus norvegicus
Type: Gene Ontology causal activity model
Rationale: Fig 1. IgSF9b is express in GABAergic interneurons and mainly localized at inhibitory synapses. Literal: "IgSF9b clusters colocalized with the vesicular GABA transporter (VGAT; an inhibitory presynaptic protein) in pyramidal neurons (Fig. 1 C) and in interneurons (Fig. 1 D). IgSF9b also colocalized with gephyrin, an inhibitory postsynaptic protein, and the alfa1 subunit of GABAA receptors in interneurons (Fig. 1, E and F). In contrast, IgSF9b minimally colocalized with the vesicular glutamate transporter vGlut1 and Shank (excitatory pre- and postsynaptic proteins, respectively) in interneurons (Fig. 1 G). In quantitative analysis, about 78% of IgSF9b puncta colocalized with GAD67 (n = 20). In cultured cortical neurons, IgSF9b displayed distribution patterns similar to those observed in hippocampal neurons, being more abundant in GAD65-positive GABAergic interneurons (Fig. 1 H), and being mainly present at inhibitory synapses (Fig. 1, I and J). IgSF9b colocalized with gephyrin but not with PSD-95 in interneurons (Fig. 1, K and L). These results indicate that IgSF9b mainly localizes to inhibitory synapses." Fig 2 F. IgSF9b in enriched in the PSD fractions within crude synaptosomes together with the gamma2 subunit of GABAA receptors Literal: "Within crude synaptosomes, IgSF9b was highly enriched in postsynaptic density (PSD) fractions, being detected in PSD III, the most detergent-resistant PSD fraction (Fig. 2 F). This extent of PSD enrichment is comparable to that of PSD-95, an excitatory postsynaptic scaffolding protein tightly associated with the PSD. Notably, the gamma2 subunit of GABAA receptors was also highly detected in PSD III, whereas neuroligin 2 and the alfa1 subunit of GABAA receptors were enriched up to PSD II. These results suggest that IgSF9b, together with the gamma2 subunit of GABAA receptors, is tightly associated with inhibitory synapses." Fig 6. IgSF9b and gephyrin/GABAA receptors localize to distinct subsynaptic domains at inhibitory synapses. Literal: "To further explore this at a higher resolution, we used super-resolution immunofluorescence imaging using the two color stochastic optical reconstruction microscopy (STORM) method, which provides a resolution up to 10 times higher than that of regular immunofluorescence imaging and has been successful in revealing subsynaptic localization of synaptic proteins (Bates et al., 2007; Dani et al., 2010). This approach revealed that IgSF9b and gephyrin localize to distinct subsynaptic domains at inhibitory synapses in cultured hippocampal neurons (Fig. 6 A). Similarly, IgSF9b and the gamma2 subunit of GABAA receptors showed distinct distribution patterns at inhibitory synapses (Fig. 6 B). In contrast, gephyrin and the gamma2 subunit of GABAA receptors showed substantially overlapping distribution patterns (Fig. 6 C)." Fig 8 C. IgSF9b colocalizes with MAGI and neuroligin 2 proteins, but not with PSD-95, in cultured hippocampal interneurons. Literal: "In addition, IgSF9b colocalized with both MAGI proteins and neuroligin 2, but not with PSD-95, in cultured interneurons (Fig. 8 C). These results suggest that IgSF9b forms a ternary complex with S-SCAM and neuroligin 2 at inhibitory synapses.". Experimental description: Hippocampal and cortical cell cultures are of rat origin and were used for the staining of the endogenous IgSF9b. Biochemical fractionation was done with rat and mouse brains. Literal from M&M "Hippocampal neuron cultures were obtained from rat embryonic day-18 (E18) embryos as described previously (Goslin and Banker 1991)". "Brain fractionation and coimmunoprecipitation Subcellular and PSD fractions of adult rat and mouse brains were prepared as described previously (Carlin et al., 1980; Huttner et al., 1983)."

Annotated activities:
1. activity of Igsf9b [cell fractionation, cell-based assay, confocal microscopy, immunodetection assay, qualitative western immunoblotting: PMID 23751499]
   occurs in: postsynaptic specialization of symmetric synapse (part of GABA-ergic synapse (part of cerebral cortex)) [PMID 23751499]
2. activity of Igsf9b [cell fractionation, cell-based assay, confocal microscopy, immunodetection assay, qualitative western immunoblotting: PMID 23751499]
   occurs in: postsynaptic specialization of symmetric synapse (part of GABA-ergic synapse (part of hippocampal formation)) [PMID 23751499]

Gene products: Igsf9b